NAD(+) biosynthesis in Leifsonia xyli subsp. xyli (strain CTCB07)

Class: Cofactor biosynthesis

Sub-pathway: deamido-NAD(+) from nicotinate D-ribonucleotide
Step 1 of 1: Probable nicotinate-nucleotide adenylyltransferase, gene nadD (Lxx08100), UniProt Q6AFX7, EC 2.7.7.18
  nicotinate beta-D-ribonucleotide + ATP + H(+) = deamido-NAD(+) + diphosphate [RHEA:22860]
  Evidence for the pathway: by sequence model

Sub-pathway: NAD(+) from deamido-NAD(+) (ammonia route)
Step 1 of 1: NH(3)-dependent NAD(+) synthetase, gene nadE (Lxx12860), UniProt Q6AER9, EC 6.3.1.5
  deamido-NAD(+) + NH4(+) + ATP = AMP + diphosphate + NAD(+) + H(+) [RHEA:21188]
  Function: Catalyzes the ATP-dependent amidation of deamido-NAD to form NAD. Uses ammonia as a nitrogen source.
  Evidence for the pathway: by sequence model
